Caption: Role of Nrf2 in cellular metabolic/bioenergetic pathways. Nrf2 has the capability to activate and modulate multiple cellular components that are involved in energy production, among them the glucose receptor Glut1, enzymes associated with glycolysis, the pentose phosphate pathway, the TCA cycle, anaplerosis, and fatty acid oxidation, as well as elements regulating ATP production at the mitochondrial electron transport chain ( ) (red star symbol). Notably, many of these integral components, including the transcription factor Nrf2 itself with its concomitant downstream antioxidant response, have been reported downregulated in AD () (yellow star symbol). Thus, enhancing Nrf2 expression and/or upregulation may constitute an attractive translational approach in the field of neurodegeneration and AD, with potential to exert a positive impact not only in the metabolic aspects of the disease but also in boosting the antioxidant response and reducing the detrimental effects of oxidative stress on proteins, lipids and nucleic acids. Complex V of the respiratory chain, also known as ATP synthase, is represented in light blue while Complexes I-IV are illustrated in color beige to differentiate their function. Complex V catalyzes the synthesis of ATP using the proton gradient generated by the complexes I-IV. Abbreviations: G6P, Glucose 6 phosphate; PEP, phosphoenolpyruvate; PK, pyruvate kinase; ME1, malic enzyme 1; PDH, pyruvate dehydrogenase; ICDH, isocitrate dehydrogenase; αKG, alpha ketoglutarate; KGDH, ketoglutarate dehydrogenase; SDH, succinate dehydrogenase; OxalAc, oxaloacetate; CS, citrate synthase; FAs, fatty acids; FATP, fatty acid transport proteins; FAO, fatty acid oxidation; GScx, glutathione synthase complex; MMP, mitochondrial membrane potential; TCA; tricarboxylic acid; CoQ; coenzyme Q; AcCoA; acetyl-coenzyme A; MDH; malate dehydrogenase 6PGD; 6-phosphogluconate dehydrogenase; G6PDH; glucose-6-phosphate dehydrogenase; R5P; ribose 5-phosphate; CPT1, carnitine palmitoyltransferase 1
Paper: Alzheimer’s Disease Pathogenic Mechanisms: Linking Redox Homeostasis and Mitochondria-Associated Metabolic Pathways Through Nuclear Factor Erythroid 2-Related Factor 2 (Nrf2). Agueda Rostagno, et al. Antioxidants (Basel). 2025 Jul;14(7). PMC12291987, F2
Pathway figure: Nrf2 in cellular metabolic/bioenergetic pathways
